Regulon: LldR regulon
Organism: Citrobacter koseri ATCC BAA-895
Source: RegPrecise 3
Regulator type: Transcription factor
Regulation mode: repressor (activator)
Size: 3 genes in 1 operons
Method: comparative genomics reconstruction; positions are relative to the first gene's start codon
Biological process: Lactate utilization
Effector: L-lactate
Regulator family: GntR/Others
Regulator locus tag: CKO_05060
Regulog: LldR - Enterobacteriales

Regulated operons:
- lldP-lldR-lldD. Sites: AATTGGCCCAACCAATT at -215 (score 6.8); TATTGGCAGGGCCACTT at -89 (score 4.4). Genes: lldP (CKO_05059): L-lactate permease; lldR (CKO_05060): Lactate-responsive regulator LldR, GntR family; lldD (CKO_05061): L-lactate dehydrogenase.
